melatonin degradation II (MetaCyc pathway; reactions matched in BKMS-react)

1. melatonin + H2O = 5-methoxytryptamine + acetate
   enzyme: no enzyme assigned
   note: This reaction has not been fully characterized and cofactor use is unknown |CITS: [8436983]|.; natural substrates
   ids: MetaCyc RXN-11066
2. 5-methoxytryptamine + H2O + dioxygen = 5-methoxyindoleacetaldehyde + ammonium + hydrogen peroxide
   enzyme: monoamine oxidase (EC 1.4.3.4) [Homo sapiens MAOA, MAOB; Mus musculus Maoa, Maob]
   note: natural substrates
   ids: MetaCyc RXN-11067
3. 5-methoxyindoleacetaldehyde + oxidized electron carrier + H2O = 5-methoxyindole acetate + reduced two electron carrier + H+
   enzyme: no enzyme assigned
   note: natural substrates, generic
   ids: MetaCyc RXN-11068
4. 5-methoxyindoleacetaldehyde + reduced two electron carrier = 5-methoxytryptophol + oxidized electron carrier
   enzyme: no enzyme assigned
   note: natural substrates, generic
   ids: MetaCyc RXN-11069
Gene names in square brackets are Swiss-Prot proteins with that EC number.